TRAF4: innate immunity interactions
Curated in InnateDB. Organism: Homo sapiens.

BMI1 physically associates with TRAF4 (physical association). coimmunoprecipitation, epithelial cell, prostate gland, PMID 24457600
SUZ12 physically associates with TRAF4 (physical association). anti bait coimmunoprecipitation, epithelial cell, prostate gland, PMID 24457600